Gene cluster studied by experiment.
Organism: Bacteroides plebeius DSM17135
Genome: NZ_DS990119.1, 268931-297885
Loci: BACPLE_RS02415-BACPLE_RS02485 (BACPLE_00983-BACPLE_00999)
Evidence: thin layer chromatography, clone and expression, recombinant protein expression
PMID: 34340552

Genes in order:

BACPLE_RS02415, 1-4227 (-): transcription factor, HTH_AraC,DBD-SUPERFAMILY + 0035607
BACPLE_RS02420, 4547-6031 (-): CAZyme, GH49
BACPLE_RS02425, 6215-8047 (+): CAZyme, GH2
BACPLE_RS02430, 8065-9495 (+): sulfatase
BACPLE_RS02435, 9589-11025 (+): CAZyme, GH27
BACPLE_RS02440, 11043-13022 (+): CAZyme, GH43
BACPLE_RS02445, 13133-14512 (+): sulfatase-like hydrolase/transferase
BACPLE_RS02450, 14612-16669 (-): CAZyme, GH36
BACPLE_RS02455, 16687-18060 (-): CAZyme, GH49
BACPLE_RS02460, 18085-19089 (-): CAZyme, GH43
BACPLE_RS02465, 19138-19932 (-): hypothetical protein
BACPLE_RS19600, 19938-20237 (-): hypothetical protein
BACPLE_RS02470, 20274-21080 (-): aldose 1-epimerase
BACPLE_RS02475, 21223-24147 (-): CAZyme, GH2
BACPLE_RS02480, 24264-25916 (-): RagB/SusD family nutrient uptake outer membrane protein
BACPLE_RS02485, 25935-28955 (-): transporter, TC 1.B.14.6.1

The entry described above is arabinogalactan degradation locus of Bacteroides plebeius DSM17135 (PUL0664).